yeast-GEM: C5-branched dibasic acid metabolism
Organism: Saccharomyces cerevisiae S288C
5 reactions and 4 genes.

1. itaconate-CoA ligase (ADP-forming), EC 6.2.1.5
   ATP + CoA + itaconate <-> ADP + itaconyl-CoA + phosphate  (mitochondrion)
   Genes: LSC2 [YGR244C] and LSC1 [YOR142W]
   Evidence: PMID 9874242

2. spontaneous cis-aconitate(3-) to trans-aconitate
   cis-aconitate <-> trans-aconitate  (mitochondrion)
   Evidence: PMID 11329290

3. spontaneous cis-aconitate(3-) to trans-aconitate
   cis-aconitate <-> trans-aconitate  (cytoplasm)
   Evidence: PMID 11329290

4. trans-aconitate 3-methyltransferase, EC 2.1.1.145
   S-adenosyl-L-methionine + trans-aconitate -> (2E)-3-(methoxycarbonyl)pent-2-enedioic acid + S-adenosyl-L-homocysteine  (cytoplasm)
   Genes: TMT1 [YER175C]
   Evidence: PMID 15147181

5. 4-hydroxy-4-methyl-2-oxoglutarate pyruvate-lyase (pyruvate-forming), EC 4.1.3.17, 4.1.1.3
   4-hydroxy-4-methyl-2-oxoglutarate <-> 2 pyruvate  (cytoplasm)
   Genes: YER010C
   Note: added after new annotation (PR #142)

Genes: LSC2, LSC1, TMT1, YER010C